Protein complexes predicted from mass spectrometry experiments, hu.MAP 3.0, confidence level 1 of 6 (1 is the highest)
Organism: Homo sapiens

Complex 04960.1: DCAF8L1, CHD9, DCAF8
Complex 04961.1: UGT8, LMF2
Complex 04962.1: UBE2H, SGPP2
Complex 04963.1: AMHR2, SGK3
Complex 04964.1: ID4, METTL2A, ASCL3
Complex 04965.1: RGS4, MTHFS
Complex 04966.1: MANF, TCTN3
Complex 04967.1: RDH10, SLC27A6
Complex 04968.1: WDFY1, MYLIP
Complex 04969.1: KCNJ11, IL17RC, DISP1, RNF167
Complex 04970.1: ASTN2, RAD50
Complex 04971.1: ZNF432, ZNF248
Complex 04972.1: ATP1B1, ATP12A, MAIP1, NDRG3
Complex 04973.1: BEST1, ZGPAT
Complex 04974.1: LDLR, ST8SIA2
Complex 04975.1: GPR183, TMED8, DOLPP1, FAM193B, NRXN3
Complex 04976.1: CCDC88A, CCDC136
Complex 04977.1: EPOP, EED, SUZ12, EZH2, SKIDA1, PHF19, AEBP2, EZH1, JARID2, MTF2
Complex 04978.1: ITGAD, HIGD2A, RCE1
Complex 04979.1: ZSWIM9, ZNF524, THG1L
Complex 04980.1: MYLK, TJP2
Complex 04981.1: BLTP2, RADX, DNAJC7
Complex 04982.1: AQP9, RAB41, TMPRSS11A, RAB6C, RAB6B, SHPK
Complex 04983.1: GINS4, CLSPN
Complex 04984.1: CMTM4, THEM6
Complex 04985.1: SCAF4, DHX38
Complex 04986.1: NSF, NAPG
Complex 04987.1: PTAR1, RAB26
Complex 04988.1: PCDH17, FCGR1A
Complex 04989.1: CPLX4, GPR137, IPPK, GPR108
Complex 04990.1: CYP27C1, ADAM32
Complex 04991.1: CIBAR1, LYPD3, TMC4, DNAJC22, ULBP2, TMEM245
Complex 04992.1: CNTN2, ARHGAP31
Complex 04993.1: KCNQ1, HOMEZ
Complex 04994.1: SLC8A1, FKBP1B, ACVR1, KCNK18, TMEM204
Complex 04995.1: STX10, VAMP7, PTPRCAP
Complex 04996.1: CD7, SECTM1
Complex 04997.1: DLD, OGDH, TCAIM
Complex 04998.1: SCAMP3, TMPO
Complex 04999.1: CFAP65, EXOC3L1
